MNXR137515: Fatty-acid-oxidation--n-C170

Reaction: 7 NADH + 7 acetyl-CoA + 7 FADH2 + diphosphate + propanoyl-CoA + AMP = 7 FAD + ATP + 8 CoA + heptadecanoate (C17:0) + 7 NAD(+) + 7 H2O
Not balanced or not checked.
Compounds:
- NADH (MNXM10; chebi:57945), C21H27N7O14P2, charge -2, SMILES NC(=O)C1=CN([C@@H]2O[C@H](COP(=O)([O-])OP(=O)([O-])OC[C@H]3O[C@@H](N4C=NC5=C4N=CN=C5N)[C@H](O)[C@@H]3O)[C@@H](O)[C@H]2O)C=CC1
- acetyl-CoA (MNXM1104266; chebi:57288), C23H34N7O17P3S, charge -4, SMILES CC(=O)SCCNC(=O)CCNC(=O)[C@H](O)C(C)(C)COP(=O)([O-])OP(=O)([O-])OC[C@H]1O[C@@H](N2C=NC3=C2N=CN=C3N)[C@H](O)[C@@H]1OP(=O)([O-])[O-]
- FADH2 (MNXM1105762; chebi:58307), C27H33N9O15P2, charge -2, SMILES CC1=CC2=C(C=C1C)N(C[C@H](O)[C@H](O)[C@H](O)COP(=O)([O-])OP(=O)([O-])OC[C@H]1O[C@@H](N3C=NC4=C3N=CN=C4N)[C@H](O)[C@@H]1O)C1=C(N2)C(=O)NC(=O)N1
- diphosphate (MNXM11; chebi:33019), HO7P2, charge -3, SMILES [H]OP(=O)([O-])OP(=O)([O-])[O-]
- propanoyl-CoA (MNXM1364266; chebi:57392), C24H36N7O17P3S, charge -4, SMILES CCC(=O)SCCNC(=O)CCNC(=O)[C@H](O)C(C)(C)COP(=O)([O-])OP(=O)([O-])OC[C@H]1O[C@@H](N2C=NC3=C2N=CN=C3N)[C@H](O)[C@@H]1OP(=O)([O-])[O-]
- AMP (MNXM728294; chebi:456215), C10H12N5O7P, charge -2, SMILES NC1=NC=NC2=C1N=CN2[C@@H]1O[C@H](COP(=O)([O-])[O-])[C@@H](O)[C@H]1O
- FAD (MNXM1364149; chebi:57692), C27H33N9O15P2, charge 0, SMILES CC1=CC2=C(C=C1C)N(C[C@H](O)[C@H](O)[C@H](O)COP(=O)(O)OP(=O)(O)OC[C@H]1O[C@@H](N3C=NC4=C3N=CN=C4N)[C@H](O)[C@@H]1O)C1=NC(=O)NC(=O)C1=N2
- ATP (MNXM3; chebi:30616), C10H12N5O13P3, charge -4, SMILES NC1=NC=NC2=C1N=CN2[C@@H]1O[C@H](COP(=O)([O-])OP(=O)([O-])OP(=O)([O-])[O-])[C@@H](O)[C@H]1O
- CoA (MNXM727276; chebi:57287), C21H32N7O16P3S, charge -4, SMILES CC(C)(COP(=O)([O-])OP(=O)([O-])OC[C@H]1O[C@@H](N2C=NC3=C2N=CN=C3N)[C@H](O)[C@@H]1OP(=O)([O-])[O-])[C@@H](O)C(=O)NCCC(=O)NCCS
- heptadecanoate (C17:0) (MNXM8705; seedM:cpd15609)
- NAD(+) (MNXM8; chebi:57540), C21H26N7O14P2, charge -1, SMILES NC(=O)C1=CC=C[N+]([C@@H]2O[C@H](COP(=O)([O-])OP(=O)([O-])OC[C@H]3O[C@@H](N4C=NC5=C4N=CN=C5N)[C@H](O)[C@@H]3O)[C@@H](O)[C@H]2O)=C1
- H2O (WATER; mnx:WATER), H2O, charge 0, SMILES [H]O[H]

The same reaction in each source database:
- ModelSEED rxn13472 (Fatty-acid-oxidation--n-C170; FAO4): 7 H2O + ATP + 7 NAD + 8 CoA + 7 FAD + heptadecanoate (C17:0) = 7 NADH + PPi + AMP + 7 Acetyl-CoA + 8 H+ + Propionyl-CoA + 7 FADH2
